MED4
Organism: Homo sapiens

Complexes listed under this subunit:
- Vdr-Med4 complex: VDR, MED4 [Compleat; PMID 16003322]